Drug: Migaldendranib (USAN/INN)
KEGG drug D13058

## Properties
  Formula: C853H1464F7N235O237
  Exact mass: 18925.9618
  Mol weight: 18937.17

## Efficacy
  Angiogenesis inhibitor (ophtalmologic), Receptor tyrosine kinase inhibitor

## Targets
  VEGFR1 (FLT1)
  VEGFR2 (KDR)
  PDGFRA
  PDGFRB
  CSF1R (FMS, CD115)
  KIT (CD117)

## Pathways of the targets
  MAPK signaling pathway (hsa04010)
  PI3K-Akt signaling pathway (hsa04151)
  VEGF signaling pathway (hsa04370)
  Hematopoietic cell lineage (hsa04640)

## Class
  Antineoplastic
  DG01918  Tyrosine kinase inhibitor
  DG01917  Receptor tyrosine kinase inhibitor

## Classification
  Drug groups > Antineoplastic > DG01918  Tyrosine kinase inhibitor > DG01917  Receptor tyrosine kinase inhibitor
  Target-based classification of drugs > Protein kinases > Receptor tyrosine kinases (RTK) > PDGFR family > PDGFRA
  Target-based classification of drugs > Protein kinases > Receptor tyrosine kinases (RTK) > PDGFR family > PDGFRB
  Target-based classification of drugs > Protein kinases > Receptor tyrosine kinases (RTK) > PDGFR family > KIT (CD117)
  Target-based classification of drugs > Protein kinases > Receptor tyrosine kinases (RTK) > VEGFR family > VEGFR1 (FLT1)
  Target-based classification of drugs > Protein kinases > Receptor tyrosine kinases (RTK) > VEGFR family > VEGFR2 (KDR)
  Target-based classification of drugs > Signaling molecules and receptors > Cytokine receptors > CSF and other factor receptors > CSF1R (FMS, CD115)

## Comment
  Treatment of neovascular (wet) age-related macular degeneration (AMD) and diabetic macular edema (DME)
  Dendrimer

## Cross-references
  CAS: 2757474-53-4
  PubChem: 505917331
